Gentisate pathway in an organism that the file does not name
Subsystem of OptFlux repository model iMA871, a genome-scale metabolic model of an organism that the file does not name. It holds 5 reactions and 3 genes.

1. Homogentisate monooxidase, EC 1.13.12.-
   Oxygen_O2 + Homogentisate_C8H8O4 -> H2O_H2O + Gentisate aldehyde + CO2_CO2  (cytoplasm)

2. 270, EC 1.2.3.1
   H2O_H2O + Oxygen_O2 + Gentisate aldehyde -> Gentisate + Hydrogen peroxide_H2O2  (cytoplasm)

3. gentisate 1,2-dioxygenase, EC 1.13.11.4
   Oxygen_O2 + Gentisate <-> 3-maleylpyruvate_C7H6O6  (cytoplasm)
   Genes: (g135462 or g125331) or g187293

4. maleylpyruvate isomerase, EC 5.2.1.4
   3-maleylpyruvate_C7H6O6 <-> 3-fumarylpyruvate_C7H6O6  (cytoplasm)

5. acylpyruvate hydrolase, EC 3.7.1.5
   H2O_H2O + 3-fumarylpyruvate_C7H6O6 <-> Pyruvate_C3H4O3 + Fumarate_C4H4O4  (cytoplasm)